MNXR172086: unspecific monooxygenase

Reaction: retinal + O2 + NADPH = all-trans-retinoate + NADP(+) + H2O
Mass and charge balanced.
Compounds:
- retinal (MNXM1105989; chebi:15035), C20H28O, charge 0, SMILES CC(C=CC=C(C)C=CC1=C(C)CCCC1(C)C)=CC=O
- O2 (MNXM735438; chebi:15379), O2, charge 0, SMILES O=O
- NADPH (MNXM738702; chebi:57783), C21H26N7O17P3, charge -4, SMILES NC(=O)C1=CN([C@@H]2O[C@H](COP(=O)([O-])OP(=O)([O-])OC[C@H]3O[C@@H](N4C=NC5=C4N=CN=C5N)[C@H](OP(=O)([O-])[O-])[C@@H]3O)[C@@H](O)[C@H]2O)C=CC1
- all-trans-retinoate (MNXM1364381; chebi:35291), C20H27O2, charge -1, SMILES CC1=C(/C=C/C(C)=C/C=C/C(C)=C/C(=O)[O-])C(C)(C)CCC1
- NADP(+) (MNXM5; chebi:58349), C21H25N7O17P3, charge -3, SMILES NC(=O)C1=CC=C[N+]([C@@H]2O[C@H](COP(=O)([O-])OP(=O)([O-])OC[C@H]3O[C@@H](N4C=NC5=C4N=CN=C5N)[C@H](OP(=O)([O-])[O-])[C@@H]3O)[C@@H](O)[C@H]2O)=C1
- H2O (WATER; mnx:WATER), H2O, charge 0, SMILES [H]O[H]
EC numbers: 1.14.14.1 (unspecific monooxygenase)

The same reaction in each source database:
- SABIO-RK 14188: H+ + NADPH + O2 + all-trans-Retinal = H2O + NADP+ + Retinoate
